Pathway: Secondary metabolite biosynthesis
Organism: Coprinopsis marcescibilis (Agaric fungus) (Psathyrella marcescibilis)

Class: Secondary metabolite biosynthesis

Member: Methyltransferase/ribosomally synthesized type I borosin cyclic peptide precursor cmaMA, gene cmaMA, UniProt A0A5C3KU62, EC 2.1.1.-
  Function: Fusion protein of the methyltransferase cmaM and a type I borosin core peptide; part of the gene cluster that mediates the biosynthesis of a type I borosin, a highly methylated cyclic peptide with potent biological activities (PubMed:31117659). Type I borosins derive from the C-terminus of the fusion protein, and it is the same protein that methylates its own C-terminus using S-adenosyl methionine (SAM) (PubMed:31117659). The C-terminus is subsequently cleaved off and macrocyclized by a prolyloligopeptidase to give the final product (By similarity).
  Evidence for the pathway: curator inference (PMID:31117659)
